Relations of Homo sapiens AGPS in Comparative Toxicogenomics Database, through Pathway Commons
Gene-to-gene relations here were derived automatically, often by joining two papers through a shared chemical. They need not mean that one gene acts on the other.

AGPS has its expression controlled by INS [PMID 28628672]; PPARA [PMID 19710929].
AGPS is affected by (-)-epigallocatechin 3-gallate [PMID 22079256]; 17beta-hydroxy-5alpha-androstan-3-one [PMID 16631469]; 2,3,7,8-tetrachlorodibenzodioxine [PMID 17101203, 33387578]; 2-methylcholine [PMID 21179406]; 3-isobutyl-1-methyl-7H-xanthine [PMID 28628672]; 4,4'-sulfonyldiphenol [PMID 34186270]; Arsenic Trioxide [PMID 29266867]; Bisphenol B [PMID 34186270]; CGP 52608 [PMID 28238834]; Copper [PMID 20971185]; Cuprizon [PMID 34122009]; Dasatinib [PMID 29266867]; FR900359 [PMID 37730182]; Resveratrol [PMID 23557933]; Salinomycin [PMID 19682730]; aflatoxin B1 [PMID 21641981, 27153756]; all-trans-retinoic acid [PMID 15498508]; atrazine [PMID 22378314]; benzatropine [PMID 34122009]; benzo[a]pyrene [PMID 20064835, 27901495]; benzo[a]pyrene diol epoxide I [PMID 19150397, 20018196]; bisphenol A [PMID 34186270]; bisphenol F [PMID 28628672, 34186270]; cadmium atom [PMID 35301059]; cobalt dichloride [PMID 19320972].
AGPS is affected by copper(II) sulfate [PMID 19549813, 19789285]; cyclosporin A [PMID 20106945, 25562108]; dexamethasone [PMID 28628672]; dicrotophos [PMID 28302478]; ethyl methanesulfonate [PMID 23649840]; formaldehyde [PMID 23649840]; haloperidol [PMID 34122009]; indometacin [PMID 28628672]; ivermectin [PMID 32959892]; ketoconazole [PMID 36621641]; methyl methanesulfonate [PMID 23649840]; methylmercury chloride [PMID 28001369]; nickel atom [PMID 24768652]; paracetamol [PMID 21420995, 25704631, 26497421]; pirinixic acid [PMID 19710929]; polychlorobiphenyl [PMID 21334430]; potassium chromate [PMID 22079256]; tamibarotene [PMID 15498508]; temozolomide [PMID 31758290]; valproic acid [PMID 23179753, 25979313, 27188386].
AGPS is in a complex with RORA.